# hydrogenase-4 component B
KEGG ortholog K12137
Symbol: hyfB
EC: 1.-.-.-

Functional classification
  KEGG Orthology (KO) > Not Included in Pathway or Brite > Unclassified: metabolism > Enzymes with EC numbers

Genes in model organisms
  Escherichia coli K-12 MG1655: hyfB

Cross-references
  COG: COG0651
  TC: 3.D.1.9.1

References
  Andrews SC et al. A 12-cistron Escherichia coli operon (hyf) encoding a putative proton-translocating formate hydrogenlyase system. Microbiology 143 ( Pt 11):3633-47 (1997) PMID:9387241
